Anthraquinones and Their Analogues from Marine-Derived Fungi: Chemistry and Biological Activities
Anthraquinones and Their Analogues from Marine-Derived Fungi: Chemistry and Biological Activities. Salar Hafez Ghoran, et al. Mar Drugs. 2022 Aug;20(8):474. PMC9394430, F21

Plausible biosynthetic pathway for 233.
